# LURE1.4
Organism: Arabidopsis thaliana
Protein name: Protein LURE 1.4

Receptors in cell-cell communication lists:
- AT4G08850: listed by PlantPhoneDB; from STRING
- AT4G28650: listed by PlantPhoneDB; from STRING
- PRK3 (Pollen receptor-like kinase 3): listed by PlantPhoneDB; from STRING
- PRK6 (Pollen receptor-like kinase 6): listed by PlantPhoneDB; from literature